# F-box and WD-40 domain protein MET30
KEGG ortholog K10259
Symbol: MET30

Pathways:
  Cell cycle - yeast (map04111)
  Ubiquitin mediated proteolysis (map04120)

Functional classification:
  KEGG Orthology (KO) > Brite Hierarchies > Protein families: genetic information processing > Ubiquitin system
  Ubiquitin system > Ubiquitin ligases (E3) > Multi subunit type E3 > SCF complex > Target recognizing subunit (F-box)

Genes in model organisms:
  Saccharomyces cerevisiae (budding yeast): MET30
  Schizosaccharomyces pombe (fission yeast): pof1

Cross-references:
  COG: COG2319

References:
  Kaiser P et al. The yeast ubiquitin ligase SCFMet30: connecting environmental and intracellular conditions to cell division. Cell Div 1:16 (2006) doi:10.1186/1747-1028-1-16
  Rouillon A et al. Feedback-regulated degradation of the transcriptional activator Met4 is triggered by the SCF(Met30 )complex. EMBO J 19:282-94 (2000) doi:10.1093/emboj/19.2.282
